Organism: Homo sapiens

Regulation collected from pathway and interaction resources:
1. Signalling regulators without a cited paper, each acts on [this gene product]: MAPK1 [iPTMnet]
2. AR (Androgen receptor) regulates transcription of [this gene product] [HTRIdb; PMID 20610535]
3. FOXP3 (Forkhead box protein P3) regulates transcription of [this gene product] [HTRIdb; PMID 20554955]
4. STAT6 (Signal transducer and activator of transcription 6) regulates transcription of [this gene product] [PAZAR; PMID 21828071]
5. TP53 (Cellular tumor antigen p53) regulates transcription of [this gene product] [HOCOMOCO, PAZAR, DoRothEA confidence C; PMID 21394211]

Intercellular roles and location: intracellular, plasma membrane, receptor, transmembrane

Target: MAST2
Identifier: Q6P0Q8
Protein name: Microtubule-associated serine/threonine-protein kinase 2